Wdpcp (MGI:MGI:2144467)
GO-CAM causal activity model. Organism: Mus musculus.

Annotated activities:
- Wdpcp acts causally upstream of or within auditory receptor cell morphogenesis [PMID 24302887]
- Wdpcp acts causally upstream of or within embryonic digit morphogenesis [PMID 24302887]
- Wdpcp acts causally upstream of or within regulation of establishment of cell polarity [PMID 24302887]
- Wdpcp acts causally upstream of or within regulation of focal adhesion assembly [PMID 24302887]
- Wdpcp acts causally upstream of or within tongue morphogenesis [PMID 27158779]
- Wdpcp acts causally upstream of or within cilium assembly [PMID 24302887]
- Wdpcp acts causally upstream of or within smoothened signaling pathway [PMID 24302887]
- Wdpcp acts causally upstream of or within embryonic organ development [PMID 24302887]
- Wdpcp acts causally upstream of or within regulation of ruffle assembly [PMID 24302887]
- Wdpcp acts causally upstream of or within kidney development [PMID 24302887]
- Wdpcp acts causally upstream of or within circulatory system development [PMID 24302887]
- Wdpcp acts causally upstream of or within podocyte cell migration [PMID 24302887]
- Wdpcp acts causally upstream of or within cilium organization [PMID 24302887]
- Wdpcp acts causally upstream of or within regulation of fibroblast migration [PMID 24302887]
- Wdpcp acts causally upstream of or within respiratory system development [PMID 24302887]
- Wdpcp acts causally upstream of or within nervous system development [PMID 24302887]
- Wdpcp acts causally upstream of or within roof of mouth development [PMID 27158779]
- Wdpcp acts causally upstream of or within digestive system development [PMID 24302887]
- Wdpcp acts causally upstream of or within camera-type eye development [PMID 24302887]
- Wdpcp acts causally upstream of or within establishment of protein localization [PMID 24302887]
- Wdpcp has protein binding; input Septin2 [PMID 24302887]
- Wdpcp has protein binding; input Wdpcp [PMID 27158779]
Other statements:
- Wdpcp (located in axonemal basal plate) [PMID 24302887]